INSL6
Organism: Homo sapiens
Protein name: Insulin-like peptide INSL6

Receptors in cell-cell communication lists:
ALK (ALK tyrosine kinase receptor): listed by NicheNet v1, Qiao 2014; predicted
EPHA1 (Ephrin type-A receptor 1): listed by Qiao 2014
EPHB3 (Ephrin type-B receptor 3): listed by Qiao 2014
ITPR3 (Inositol 1,4,5-trisphosphate-gated calcium channel ITPR3): listed by Qiao 2014
PTPRK (Receptor-type tyrosine-protein phosphatase kappa): listed by Qiao 2014